ROS Detoxification in an organism that the file does not name
Subsystem of Published model iPP668, a genome-scale metabolic model of an organism that the file does not name. It holds 1 reaction.
The model file names no subsystems; reactions are grouped by the subsystem or pathway that their identifiers have in BiGG, VMH, KEGG or MetaCyc, so a group may be only a fragment of its pathway.

1. Catalase (CAT), EC 1.11.1.21, 1.11.1.6
   2 h2o2 → 2 h2o + o2  (cytoplasm)